Organism: Homo sapiens
Source: CORUM
Cell line: HEK-293T cells
Purification: bioluminescence resonance energy transfer
Reference: PMID 26158621

Subunits (2):
- CNR1 (cannabinoid receptor 1): Cannabinoid receptor 1
- HTR2A (5-hydroxytryptamine receptor 2A): 5-hydroxytryptamine receptor 2A

Complex: CNR1-HTR2A complex
CB1R and 5-HT2AR form heteromers that are expressed and functionally active in specific brain regions involved in memory impairment (PMID: 26158621).
Synonyms: CB1R-5-HT2AR complex
Functions: G protein-coupled receptor signaling pathway; serotonin receptor signaling pathway; memory; cannabinoid signaling pathway
Drugs: Activation of cannabinoid CB1 receptors (CB1R) by delta9-tetrahydrocannabinol (THC) produces a variety of negative effects with major consequences in cannabis users that constitute important drawbacks for the use of cannabinoids as therapeutic agents. Behavioral studies carried out in mice lacking 5-HT2A receptors (5-HT2AR) revealed a remarkable 5-HT2AR-dependent dissociation in the beneficial antinociceptive effects of THC and its detrimental amnesic properties. Specific effects of THC such as memory deficits, anxiolytic-like effects, and social interaction are under the control of 5-HT2AR, but its acute hypolocomotor, hypothermic, anxiogenic, and antinociceptive effects are not. Functional data shows that costimulation of both receptors by agonists reduces cell signaling, antagonist binding to one receptor blocks signaling of the interacting receptor, and heteromer formation leads to a switch in G-protein coupling for 5-HT2AR from Gq to Gi proteins. Synthetic peptides with the sequence of transmembrane helices 5 and 6 of CB1R, fused to a cell-penetrating peptide, were able to disrupt receptor heteromerization in vivo, leading to a selective abrogation of memory impairments caused by exposure to THC. These data reveal a novel molecular mechanism for the functional interaction between CB1R and 5-HT2AR mediating cognitive impairment. CB1R-5-HT2AR heteromers are thus good targets to dissociate the cognitive deficits induced by THC from its beneficial antinociceptive properties (PMID: 26158621).
